Operon: ppiA
Species: Escherichia coli K-12 MG1655
Database: RegulonDB 14.5
Location: 3491725-3492297, reverse strand
Promoter sequences: the transcription start is the capital letter

Genes in order:
1. ppiA (b3363): peptidyl-prolyl cis-trans isomerase A

Transcription units:
- ppiA, from promoter ppiAp1 (sigma70), start -38 from ppiA, sequence agatacgtaaaattaggtaaagggatggccttgttcttgaaggctatttagaatctcttcActtgctttttttctgctctg; activated by CpxR-phosphorylated. Weak evidence, PMID 7715459.
- ppiA, from promoter ppiAp2 (sigma70), start -98 from ppiA, sequence cattttaagaggtgattttgatcacggaataaaaagtgatcgtcaggttacatatatttcAgatacgtaaaattaggtaaa; activated by CRP-cyclic-AMP; repressed by CytR, CRP-cyclic-AMP. Weak evidence, PMID 7715459, 9155036, 8736525, 20000490, 2170326, 1962841, 8969182, 9466254, 1649947, 1327747, 10347150, 12391883, 10766824.
- ppiA, from promoter ppiAp3 (sigma70), start -133 from ppiA, sequence gtttaaatgttttattgcaatcggttgctaaattgcattttaagaggtgattttgatcacGgaataaaaagtgatcgtcag; activated by CRP-cyclic-AMP; repressed by CytR, CRP-cyclic-AMP. Weak evidence, PMID 7715459, 9155036, 8736525, 20000490, 2170326, 1962841, 8969182, 9466254, 1649947, 1327747, 10347150, 12391883, 10766824.
- ppiA, from promoter ppiAp4 (sigma70), start -152 from ppiA, sequence ttaggtgattttgtgatctgtttaaatgttttattgcaatcggttgctaaattgcattttAagaggtgattttgatcacgg; repressed by CytR, CRP-cyclic-AMP. Weak evidence, PMID 7715459, 9155036, 8736525, 20000490, 2170326, 1962841, 8969182, 9466254, 1649947, 1327747, 10347150, 12391883, 10766824.
